MNXR111633: 2-isopentenyl-diphosphate:ADP delta2-isopentenyltransferase

Reaction: diphosphate + N(6)-(dimethylallyl)adenosine 5'-diphosphate = dimethylallyl diphosphate + ADP
Mass and charge balanced.
Compounds:
- diphosphate (MNXM11; chebi:33019), HO7P2, charge -3, SMILES [H]OP(=O)([O-])OP(=O)([O-])[O-]
- N(6)-(dimethylallyl)adenosine 5'-diphosphate (MNXM2845; chebi:73533), C15H20N5O10P2, charge -3, SMILES CC(C)=CCNC1=NC=NC2=C1N=CN2[C@@H]1O[C@H](COP(=O)([O-])OP(=O)([O-])[O-])[C@@H](O)[C@H]1O
- dimethylallyl diphosphate (MNXM132; chebi:57623), C5H9O7P2, charge -3, SMILES CC(C)=CCOP(=O)([O-])OP(=O)([O-])[O-]
- ADP (MNXM40333; chebi:456216), C10H12N5O10P2, charge -3, SMILES NC1=NC=NC2=C1N=CN2[C@@H]1O[C@H](COP(=O)([O-])OP(=O)([O-])[O-])[C@@H](O)[C@H]1O
EC numbers: 2.5.1.-; 2.5.1.112 (adenylate dimethylallyltransferase (ADP/ATP-dependent)); 2.5.1.27 (adenylate dimethylallyltransferase (AMP-dependent))

The same reaction in each source database:
- KEGG R08052 (2-isopentenyl-diphosphate:ADP delta2-isopentenyltransferase; dimethylallyl-diphosphate:ADP dimethylallyltransferase): Dimethylallyl diphosphate + ADP <=> Isopentenyladenosine-5'-diphosphate + Diphosphate
- MetaCyc RXN-4305: prenyl diphosphate + ADP => N6-(Delta2-isopentenyl)-adenosine 5'-diphosphate + diphosphate
- Rhea 36327: dimethylallyl diphosphate + ADP = N(6)-(dimethylallyl)adenosine 5'-diphosphate + diphosphate
- SABIO-RK 7651: ADP + Dimethylallyl diphosphate = Diphosphate + N6-(delta2-Isopentenyl)-adenosine 5'-diphosphate
- ModelSEED rxn07842 (2-Isopentenyl-diphosphate:ADP delta2-isopentenyltransferase; R08052; dimethylallyl-diphosphate:ADP dimethylallyltransferase): ADP + DMAPP = PPi + H+ + Isopentenyl-ADP
- ModelSEED rxn23921 (RXN-4305.m; 2-Isopentenyl-diphosphate:ADP delta2-isopentenyltransferase; dimethylallyl-diphosphate:ADP dimethylallyltransferase): ADP + DMAPP = PPi + H+ + Isopentenyl-ADP
- ModelSEED rxn28287 (RXN-4305.d; 2-Isopentenyl-diphosphate:ADP delta2-isopentenyltransferase; dimethylallyl-diphosphate:ADP dimethylallyltransferase): ADP + DMAPP = PPi + H+ + Isopentenyl-ADP
